FXYD1: pathway-derived functional interactions
Reactome functional interaction network. Organism: Homo sapiens.

- FXYD1 is functionally linked, without direction, to [same complex, same reaction] ATP1A1, ATP1A2, ATP1A3, ATP1A4, ATP1B1, ATP1B2, ATP1B3.
- FXYD1 is functionally linked, without direction, to [same reaction] FXYD2, FXYD3, FXYD4, FXYD6, FXYD7.